EEF1A2: innate immunity interactions
Curated in InnateDB. Organism: Homo sapiens.

- ISG15 interacts with EEF1A2 (physical association). affinity chromatography technology, PMID 16009940; unspecified method, epithelial cell, cervical cancer cell line, PMID 16009940
- YWHAE interacts with EEF1A2 (physical association). anti tag coimmunoprecipitation, epithelial cell, embryonic kidney cell line, PMID 20462248; affinity chromatography technology, PMID 20462248